Curated chemical-gene interactions, Comparative Toxicogenomics Database
Organism: Homo sapiens

The compound results in increased expression of mRNA:
- CDKN1A, GADD45B, MDM2, TP53 (PMID 30981936)

Interactions in context:
- [the compound co-treated with NADP] results in decreased activity of BCHE protein (PMID 23085349)
- [IMOL S-140 co-treated with triphenyl phosphate co-treated with tris(chloroethyl)phosphate co-treated with the compound co-treated with tert-butylphenyl diphenyl phosphate co-treated with tri-xylenyl phosphate] results in increased expression of CYP11A1 mRNA (PMID 38603619)
- [IMOL S-140 co-treated with triphenyl phosphate co-treated with tris(chloroethyl)phosphate co-treated with the compound co-treated with tert-butylphenyl diphenyl phosphate co-treated with tri-xylenyl phosphate] results in increased expression of CYP19A1 mRNA (PMID 38603619)
- [IMOL S-140 co-treated with triphenyl phosphate co-treated with tris(chloroethyl)phosphate co-treated with the compound co-treated with tert-butylphenyl diphenyl phosphate co-treated with tri-xylenyl phosphate] inhibits the reaction [Bucladesine results in increased expression of STAR mRNA] (PMID 38603619)
- [IMOL S-140 co-treated with triphenyl phosphate co-treated with tris(chloroethyl)phosphate co-treated with the compound co-treated with tert-butylphenyl diphenyl phosphate co-treated with tri-xylenyl phosphate] results in increased expression of STAR mRNA (PMID 38603619)

Effects on cell and tissue processes:
- the compound results in increased cellular response to DNA damage stimulus, in A549 Cells (PMID 30981936)
- the compound results in increased DNA biosynthetic process, in A549 Cells (PMID 30981936)
- [IMOL S-140 co-treated with triphenyl phosphate co-treated with tris(chloroethyl)phosphate co-treated with the compound co-treated with tert-butylphenyl diphenyl phosphate co-treated with tri-xylenyl phosphate] results in increased lipid droplet formation, in Granulosa Cells, Cell Line, Tumor, Lipid Droplets (PMID 38603619)
- [IMOL S-140 co-treated with triphenyl phosphate co-treated with tris(chloroethyl)phosphate co-treated with the compound co-treated with tert-butylphenyl diphenyl phosphate co-treated with tri-xylenyl phosphate] results in decreased lysosome, in Granulosa Cells, Cell Line, Tumor, Lysosomes (PMID 38603619)
- the compound affects mitotic cell cycle, in A549 Cells (PMID 30981936)
- [the compound affects mitotic cell cycle] which results in decreased mitotic S phase, in A549 Cells (PMID 30981936)
- [[IMOL S-140 co-treated with triphenyl phosphate co-treated with tris(chloroethyl)phosphate co-treated with the compound co-treated with tert-butylphenyl diphenyl phosphate co-treated with tri-xylenyl phosphate] results in increased positive regulation of estradiol secretion] which results in increased secretion of Estradiol, in Granulosa Cells, Cell Line, Tumor, Lipid Droplets (PMID 38603619)
- [[IMOL S-140 co-treated with triphenyl phosphate co-treated with tris(chloroethyl)phosphate co-treated with the compound co-treated with tert-butylphenyl diphenyl phosphate co-treated with tri-xylenyl phosphate] results in increased positive regulation of progesterone secretion] which results in increased secretion of Progesterone, in Granulosa Cells, Cell Line, Tumor, Lipid Droplets (PMID 38603619)
- the compound results in increased reactive oxygen species biosynthetic process, in A549 Cells, Mitochondria (PMID 30981936)
- the compound affects regulation of mitochondrial membrane potential, in A549 Cells, Mitochondria (PMID 30981936)
- the compound results in increased superoxide anion generation, in A549 Cells, Mitochondria (PMID 30981936)

Compound: diphenylcresyl phosphate (MeSH C001082)
